Proteasomal Pup-dependent pathway in Corynebacterium urealyticum (strain ATCC 43042 / DSM 7109)

Class: Protein degradation

Member: Pup--protein ligase, gene pafA (cu1043), UniProt B1VDV5, EC 6.3.1.19
  ATP + [prokaryotic ubiquitin-like protein]-L-glutamate + [protein]-L-lysine = ADP + phosphate + N(6)-([prokaryotic ubiquitin-like protein]-gamma-L-glutamyl)-[protein]-L-lysine.
  Function: Catalyzes the covalent attachment of the prokaryotic ubiquitin-like protein modifier Pup to the proteasomal substrate proteins, thereby targeting them for proteasomal degradation. This tagging system is termed pupylation. The ligation reaction involves the side-chain carboxylate of the C-terminal glutamate of Pup and the side-chain amino group of a substrate lysine.
  Evidence for the pathway: by sequence model
Member: Prokaryotic ubiquitin-like protein Pup, gene pup (cu1042), UniProt B1VDV4
  Function: Protein modifier that is covalently attached to lysine residues of substrate proteins, thereby targeting them for proteasomal degradation. The tagging system is termed pupylation.
  Evidence for the pathway: by sequence model
